Reaction: all-trans-undecaprenyl diphosphate (MNXM1364681) + H(+) (MNXM1) + xanthan dimer (MNXM22459) = 2 beta-D-Man-(1->4)-beta-D-GlcA-(1->2)-alpha-D-Man-(1->3)-beta-D-Glc-(1->4)-alpha-D-Glc-di-trans,octa-cis-undecaprenyl diphosphate (MNXM1371554)
Mass and charge balanced.
Compounds:
- all-trans-undecaprenyl diphosphate (MNXM1364681; chebi:57995), C55H89O7P2, charge -3, SMILES CC(C)=CCC/C(C)=C/CC/C(C)=C/CC/C(C)=C/CC/C(C)=C/CC/C(C)=C/CC/C(C)=C/CC/C(C)=C/CC/C(C)=C/CC/C(C)=C/CC/C(C)=C/COP(=O)([O-])OP(=O)([O-])[O-]
- H(+) (MNXM1; mnx:PROTON), H, charge 1, SMILES [H+]
- xanthan dimer (MNXM22459; metacycM:CPD-12780), C115H184O59P2, charge -4, SMILES CC(C)=CCC/C(C)=C/CC/C(C)=C/CC/C(C)=C/CC/C(C)=C/CC/C(C)=C/CC/C(C)=C/CC/C(C)=C/CC/C(C)=C/CC/C(C)=C/CC/C(C)=C/COP(=O)([O-])OP(=O)([O-])O[C@H]1O[C@H](CO)[C@@H](O[C@@H]2O[C@H](CO)[C@@H](O[C@H]3O[C@H](CO)[C@@H](O[C@@H]4O[C@H](CO)[C@@H](O)[C@H](O[C@H]5O[C@H](CO)[C@@H](O)[C@H](O)[C@@H]5O[C@@H]5O[C@H](C(=O)[O-])[C@@H](O[C@@H]6O[C@H](CO)[C@@H](O)[C@H](O)[C@@H]6O)[C@H](O)[C@H]5O)[C@H]4O)[C@H](O)[C@H]3O)[C@H](O[C@H]3O[C@H](CO)[C@@H](O)[C@H](O)[C@@H]3O[C@@H]3O[C@H](C(=O)[O-])[C@@H](O[C@@H]4O[C@H](CO)[C@@H](O)[C@H](O)[C@@H]4O)[C@H](O)[C@H]3O)[C@H]2O)[C@H](O)[C@H]1O
- beta-D-Man-(1->4)-beta-D-GlcA-(1->2)-alpha-D-Man-(1->3)-beta-D-Glc-(1->4)-alpha-D-Glc-di-trans,octa-cis-undecaprenyl diphosphate (MNXM1371554; chebi:61230), C85H137O33P2, charge -3, SMILES CC(C)=CCC/C(C)=C/CC/C(C)=C/CC/C(C)=C\CC/C(C)=C\CC/C(C)=C\CC/C(C)=C\CC/C(C)=C\CC/C(C)=C\CC/C(C)=C\CC/C(C)=C\COP(=O)([O-])OP(=O)([O-])O[C@H]1O[C@H](CO)[C@@H](O[C@@H]2O[C@H](CO)[C@@H](O)[C@H](O[C@H]3O[C@H](CO)[C@@H](O)[C@H](O)[C@@H]3O[C@@H]3O[C@H](C(=O)[O-])[C@@H](O[C@@H]4O[C@H](CO)[C@@H](O)[C@H](O)[C@@H]4O)[C@H](O)[C@H]3O)[C@H]2O)[C@H](O)[C@H]1O

The same reaction in each source database:
- ModelSEED: 2 D-Man-beta-(1->4)-GlcA-beta-(1->2)-D-Man-alpha-(1->3)-D-Glc-beta-(1->4)-D-Glc-alpha-1-diphospho-ditrans,octacis-undecaprenol = xanthan dimer + all-trans-undecaprenyl diphosphate

Names: RXN-11798.c

Source identifiers: ModelSEED rxn22147
MetaNetX MNXR196632
